MNXR181893: aldehyde dehydrogenase [NAD(P)+]

Reaction: NADP(+) + Palustradienal + H2O = NADPH + all-cis-8,11,14,17-icosatetraenoic acid
Not balanced or not checked.
Compounds:
- NADP(+) (MNXM5; chebi:58349), C21H25N7O17P3, charge -3, SMILES NC(=O)C1=CC=C[N+]([C@@H]2O[C@H](COP(=O)([O-])OP(=O)([O-])OC[C@H]3O[C@@H](N4C=NC5=C4N=CN=C5N)[C@H](OP(=O)([O-])[O-])[C@@H]3O)[C@@H](O)[C@H]2O)=C1
- Palustradienal (MNXM7620; chebi:81595), C20H30O, charge 0, SMILES CC(C)C1=CC2=C(CC1)[C@@]1(C)CCC[C@@](C)(C=O)[C@@H]1CC2
- H2O (WATER; mnx:WATER), H2O, charge 0, SMILES [H]O[H]
- NADPH (MNXM738702; chebi:57783), C21H26N7O17P3, charge -4, SMILES NC(=O)C1=CN([C@@H]2O[C@H](COP(=O)([O-])OP(=O)([O-])OC[C@H]3O[C@@H](N4C=NC5=C4N=CN=C5N)[C@H](OP(=O)([O-])[O-])[C@@H]3O)[C@@H](O)[C@H]2O)C=CC1
- all-cis-8,11,14,17-icosatetraenoic acid (MNXM8573; chebi:71488), C20H32O2, charge 0, SMILES CC/C=C\C/C=C\C/C=C\C/C=C\CCCCCCC(=O)O
EC numbers: 1.2.1.5 (aldehyde dehydrogenase [NAD(P)(+)])

The same reaction in each source database:
- ModelSEED rxn36582 (aldehyde dehydrogenase [NAD(P)+]; ALDEHYDE-DEHYDROGENASE-NADORNOP+-RXN.c.metaexp.CPD-8121_CPD-8716_NADP_NADPH; ALDH; aldehyde:NAD(P)+ oxidoreductase): H2O + NADP + Palustradienal = NADPH + eicosatetraenoate
